Regulon: FdsR regulon
Organism: Ralstonia metallidurans CH34
Source: RegPrecise 3
Regulator type: Transcription factor
Regulation mode: repressor (activator)
Size: 6 genes in 2 operons
Method: comparative genomics reconstruction; positions are relative to the first gene's start codon
Biological process: Formate oxydation
Effector: Formate
Regulator family: ModE
Regulator locus tag: Rmet_0552
Regulog: FdsR - Ralstonia

Regulated operons:
- fdsG-fdsB-fdsA-fdsC-fdsD. Site: ATATGCGGAAAATAGCATAT at -145 (score 5.7). Genes: fdsG (Rmet_0553): NAD-dependent formate dehydrogenase (EC 1.2.1.2), gamma subunit; fdsB (Rmet_0554): NAD-dependent formate dehydrogenase (EC 1.2.1.2), beta subunit; fdsA (Rmet_0555): NAD-dependent formate dehydrogenase (EC 1.2.1.2), alpha subunit; fdsC (Rmet_0556): NAD-dependent formate dehydrogenase (EC 1.2.1.2), accessory protein; fdsD (Rmet_0557): NAD-dependent formate dehydrogenase (EC 1.2.1.2), delta subunit.
- fdsR. Site: ATATGCTATTTTCCGCATAT at 12 (score 5.7). Genes: fdsR (Rmet_0552): Formate dehydrogenase transcriptional regulator FdsR, ModE family.
